Causal activity model. Organism: Saccharomyces cerevisiae S288C.

1. activity of CPX-1886 [direct assay: PMID 16357217]
   is causally upstream of or within spliceosomal complex disassembly [direct assay: PMID 16357217]

Gene products: CPX-1886

Model: enabled by CPX-1886 Scer